Target: NHLRC2
Organism: Homo sapiens
Identifier: Q8NBF2
Protein name: NHL repeat-containing protein 2

Regulation collected from pathway and interaction resources:
- AR (Androgen receptor) regulates transcription of NHLRC2 [HTRIdb; PMID 20610535]
- FOXP3 (Forkhead box protein P3) regulates transcription of NHLRC2 [HTRIdb; PMID 20554955]
- Binding partners, no direction known: CEP76 [HuRI, IntAct; PMID 25416956]

Intercellular roles and location: ecm, extracellular, intracellular